Organism: Acaryochloris marina (strain MBIC 11017)

Sub-pathway: dimethylallyl diphosphate from (2E)-4-hydroxy-3-methylbutenyl diphosphate
Step 1 of 1: 4-hydroxy-3-methylbut-2-enyl diphosphate reductase, gene ispH (AM1_4950), UniProt B0C4N8, EC 1.17.7.4
  isopentenyl diphosphate + 2 oxidized [2Fe-2S]-[ferredoxin] + H2O = (2E)-4-hydroxy-3-methylbut-2-enyl diphosphate + 2 reduced [2Fe-2S]-[ferredoxin] + 2 H(+) [RHEA:24488]
  dimethylallyl diphosphate + 2 oxidized [2Fe-2S]-[ferredoxin] + H2O = (2E)-4-hydroxy-3-methylbut-2-enyl diphosphate + 2 reduced [2Fe-2S]-[ferredoxin] + 2 H(+) [RHEA:24825]
  Cofactors: [4Fe-4S] cluster
  Evidence for the pathway: by sequence model

Pathway: dimethylallyl diphosphate biosynthesis (isoprenoid biosynthesis) in Acaryochloris marina (strain MBIC 11017).
